Reaction: H(+) [side 1] + ADP [side 1] + alpha-D-quinovopyranose [side 1] + phosphate [side 1] = ATP [side 1] + alpha-D-quinovopyranose [side 2] + H2O [side 1]
Mass and charge balanced. Transport between compartments.
Compounds:
- H(+) (MNXM1; mnx:PROTON), H, charge 1, SMILES [H+]
- ADP (MNXM40333; chebi:456216), C10H12N5O10P2, charge -3, SMILES NC1=NC=NC2=C1N=CN2[C@@H]1O[C@H](COP(=O)([O-])OP(=O)([O-])[O-])[C@@H](O)[C@H]1O
- alpha-D-quinovopyranose (MNXM41257; chebi:42606), C6H12O5, charge 0, SMILES C[C@H]1O[C@H](O)[C@H](O)[C@@H](O)[C@@H]1O
- phosphate (MNXM9; chebi:43474), HO4P, charge -2, SMILES [H]OP(=O)([O-])[O-]
- ATP (MNXM3; chebi:30616), C10H12N5O13P3, charge -4, SMILES NC1=NC=NC2=C1N=CN2[C@@H]1O[C@H](COP(=O)([O-])OP(=O)([O-])OP(=O)([O-])[O-])[C@@H](O)[C@H]1O
- H2O (WATER; mnx:WATER), H2O, charge 0, SMILES [H]O[H]

The same reaction in each source database:
- ModelSEED: H2O [inside] + ATP [inside] + Quinovose [outside] = ADP [inside] + Phosphate [inside] + H+ [inside] + Quinovose [inside]

Names: monosaccharide-transporting ATPase; 3.6.3.17-RXN.ce.metaexp.CPD-10543_CPD-10543; ATP phosphohydrolase (monosaccharide-importing)
EC numbers: 3.6.3.17 (Transferred entry: 7.5.2.8)
Source identifiers: ModelSEED rxn18369
MetaNetX MNXR174691
